Caption: Activation of the D1–D2DR heteromer leads to intracellular calcium mobilization from IP3 receptor-sensitive stores through a cascade of events involving rapid translocation of Gαq to the plasma membrane and activation of PLC. The increase in the calcium concentration leads to the promotion of PKC γ, CaMKII, MAPK, and CREB activation, which could increase the excitability of spinal neurons to promote the development of chronic neuropathic pain. l-CDL inhibits the formation of the D1–D2DR complex and downstream PKC γ, CaMKII, MAPK, and CREB signaling to alleviate CCI-induced neuropathic pain.
Paper: The dopamine D1–D2DR complex in the rat spinal cord promotes neuropathic pain by increasing neuronal excitability after chronic constriction injury. Yi-Ni Bao, et al. Exp Mol Med. 2021 Feb;53(2):235-249. PMC8080784, F8
Pathway figure: Proposed mechanisms of the D1–D2DR heteromer-mediated signaling pathway in neuropathic pain
